KCTD12 (Homo sapiens): relations recorded in Comparative Toxicogenomics Database
This database curates links between chemicals and genes. Its gene-to-gene pairs are inferred by rule, often only because both genes are linked to the same chemical, so the cited papers may not show a direct effect.

KCTD12 has its expression controlled by ESR1 [PMID 19059307]; ESR2 [PMID 19059307]; NOG [PMID 27188386].
KCTD12 has its state changed by AQP7 [PMID 11972053, 32406909]; AQP9 [PMID 11972053, 19341753, 32406909]; AS3MT [PMID 28537708, 32406909]; CTSL [PMID 23968587, 32406909]; GSTO1 [PMID 16930657, 32406909]; OGA; PNP [PMID 12928150, 19248796, 32406909]; SLCO1B1 [PMID 16479312, 32406909].
KCTD12 is affected by 17beta-estradiol [PMID 23019147, 31614463]; 2,3,7,8-tetrachlorodibenzodioxine [PMID 30096437]; 2-methylcholine [PMID 21179406]; 3-isobutyl-1-methyl-7H-xanthine [PMID 16997883]; 4,4'-sulfonyldiphenol [PMID 31601247]; 5-fluorouracil [PMID 17039268]; 8-Br-cAMP [PMID 16997883, 20147733, 22079614]; Arsenic Trioxide [PMID 15761015, 25258189]; Bisphenol B [PMID 34186270]; Copper [PMID 20971185]; N(alpha)-methyl-L-tryptophan [PMID 31054353]; N-methyl-4-phenylpyridinium [PMID 24810058]; S-(1,2-dichlorovinyl)-L-cysteine [PMID 35811015]; all-trans-retinoic acid [PMID 23724009]; aristolochic acid A [PMID 33212167]; arsenite(3-) [PMID 32406909]; benzatropine [PMID 34122009]; benzo[a]pyrene [PMID 20064835, 27901495]; bis(2-ethylhexyl) phthalate [PMID 31163220]; bisphenol A [PMID 31601247, 34186270]; bisphenol F [PMID 34186270]; calcitriol [PMID 16002434]; cisplatin [PMID 27392435]; clozapine [PMID 34122009]; cobalt dichloride [PMID 19320972].
KCTD12 is affected by copper(II) sulfate [PMID 19549813]; coumarin [PMID 35688186]; crocidolite asbestos [PMID 29523930]; cytarabine [PMID 21198554]; dexamethasone [PMID 16997883]; dorsomorphin [PMID 27188386]; doxorubicin [PMID 15033991, 30031762]; entinostat [PMID 26272509, 27188386]; enzyme inhibitor [PMID 23301498]; ethanol [PMID 31059573]; fulvestrant [PMID 31601247]; gemcitabine [PMID 17039268]; hexadecanoic acid [PMID 28073184]; indometacin [PMID 16984733]; isotretinoin [PMID 20436886]; ivermectin [PMID 32959892]; mercury dibromide [PMID 26272509, 27188386]; panobinostat [PMID 26272509, 27188386]; paracetamol [PMID 17562736, 25458485]; pentanal [PMID 26079696]; phenylmercury acetate [PMID 26272509, 27188386]; progesterone [PMID 21795739, 22238285]; protein kinase inhibitor [PMID 28003376]; raloxifene hydrochloride [PMID 14699072, 19059307]; ribonucleotide.
KCTD12 is affected by sodium arsenite [PMID 21281968, 25879800, 28595984, 34032870]; sodium dichromate [PMID 17685462]; sulforaphane [PMID 31838189]; sunitinib [PMID 31533062]; tamoxifen [PMID 19059307]; temozolomide [PMID 31758290]; thapsigargin [PMID 19442820]; trichostatin A [PMID 24935251, 26272509, 27188386]; triclosan [PMID 30510588]; valproic acid [PMID 23179753, 24383497, 24935251, 25979313, 26272509, 27188386 and 1 more]; vorinostat [PMID 26272509, 27188386].
KCTD12 is in a complex with G3BP1.